Farnesyl diphosphate biosynthesis in Lupinus albus (White lupine) (Lupinus termis)

Class: Isoprenoid biosynthesis

Sub-pathway: farnesyl diphosphate from geranyl diphosphate and isopentenyl diphosphate
Step 1 of 1: Farnesyl pyrophosphate synthase 1, gene FPS1, UniProt P49351, EC 2.5.1.10, 2.5.1.1
  isopentenyl diphosphate + dimethylallyl diphosphate = (2E)-geranyl diphosphate + diphosphate [RHEA:22408]
  isopentenyl diphosphate + (2E)-geranyl diphosphate = (2E,6E)-farnesyl diphosphate + diphosphate [RHEA:19361]
  Cofactors: Mg(2+)
  Location: Cytoplasm
Step 1 of 1: Farnesyl pyrophosphate synthase 2, gene FPS2, UniProt P49352, EC 2.5.1.10, 2.5.1.1
  isopentenyl diphosphate + dimethylallyl diphosphate = (2E)-geranyl diphosphate + diphosphate [RHEA:22408]
  isopentenyl diphosphate + (2E)-geranyl diphosphate = (2E,6E)-farnesyl diphosphate + diphosphate [RHEA:19361]
  Cofactors: Mg(2+)
  Location: Cytoplasm
